An enzyme

[Reaction]
L-tyrosinal + NADP+ + AMP + diphosphate = L-tyrosine + NADPH + H+ + ATP

[Reactions in KEGG]
L-Tyrosinal + NADP+ + AMP + Diphosphate <=> L-Tyrosine + NADPH + H+ + ATP (R12235)

[Substrates]
L-tyrosinal; NADP+; AMP; diphosphate

[Products]
L-tyrosine; NADPH; H+; ATP

The enzyme described above: L-tyrosine reductase
EC 1.2.1.101
Class: Oxidoreductases > Acting on the aldehyde or oxo group of donors > With NAD+ or NADP+ as acceptor
Systematic name: (2S)-2-amino-3-(4-hydroxyphenyl)propanal:NADP+ oxidoreductase (ATP-forming)
Also called: lnaA (gene name); lnbA (gene name)

[Comment]
The enzyme, characterized from the ascomycete fungus Aspergillus flavus, is specific for L-tyrosine. It contains three domains - an adenylation domain, a peptidyl-carrier protein (PCP) domain, and a reductase domain, and requires activation by attachment of a phosphopantetheinyl group. The enzyme activates its substrate to an adenylate form, followed by a transfer to the PCP domain. The resulting thioester is subsequently transferred to the reductase domain, where it is reduced to the aldehyde.

[Orthologs]
L-tyrosine reductase (LNAA, LNBA, K00155)

[History]
EC 1.2.1.101 created 2018

[References]
Forseth RR et al. Homologous NRPS-like gene clusters mediate redundant small-molecule biosynthesis in Aspergillus flavus. Angew Chem Int Ed Engl 52:1590-4 (2013) PMID:23281040
